Complex: Checkpoint clamp complex
Organism: Homo sapiens
Complex Portal accession: CPX-1829
Also called: Rad9-Hus1-Rad1 complex; 9-1-1 complex; Rad9-Hus1-Rad1 (9-1-1) clamp complex
Assembly: Heterotrimer

Enables the DNA repair pathways to restore the integrity of the DNA prior to DNA synthesis or separation of the replicated chromosomes. In response to genotoxic damage, the 9-1-1 complex is loaded around DNA by the Rad17-containing clamp loader. The DNA-bound 9-1-1 complex then facilitates ATR-mediated phosphorylation and activation of Chk1, a protein kinase that regulates S-phase progression, G2/M arrest, and replication fork stabilization. Stimulates DNA polymerase beta (POLB) activity by increasing its affinity for the 3'-OH end of the primer-template and stabilizes POLB to those sites where LP-BER proceeds; endonuclease FEN1 cleavage activity on substrates with double, nick, or gap flaps of distinct sequences and lengths; and DNA ligase I (LIG1) on long-patch base excision repair substrates.

Properties: Forms a a toroidal structure with a marked asymmetry and patches of strong positive potential in and around the central channel through which DNA passes.

Gene Ontology: 3'-5' exonuclease activity (GO:0008408); checkpoint clamp complex (GO:0030896); DNA damage checkpoint (GO:0000077)

Components:
1. RAD1 (Cell cycle checkpoint protein RAD1, UniProt O60671), 1 copy
2. HUS1 (Checkpoint protein HUS1, UniProt O60921), 1 copy
3. RAD9A (Cell cycle checkpoint control protein RAD9A, UniProt Q99638), 1 copy

EC: 3.1.11.2
PDB structures: 3A1J, 3G65, 3GGR
Evidence: physical interaction evidence used in manual assertion (ECO:0000353); intact:EBI-3647468
References: PMID 15279787, PMID 19464297, PMID 19446481